N-[(5Z,8Z,11Z,14Z)-eicosatetraenoyl]-serotonin + reduced [NADPH--hemoprotein reductase] + O2 = 2-oxo-N-[(5Z,8Z,11Z,14Z)-eicosatetraenoyl]-serotonin + oxidized [NADPH--hemoprotein reductase] + H2O + H(+)
Rhea reaction RHEA:50296

Left side:
- N-[(5Z,8Z,11Z,14Z)-eicosatetraenoyl]-serotonin [N-arachidonoylserotonin]: CHEBI:132255; formula C30H42N2O2, charge 0; SMILES CCCCC/C=C\C/C=C\C/C=C\C/C=C\CCCC(=O)NCCc1c[nH]c2ccc(O)cc12
- reduced [NADPH--hemoprotein reductase]: GENERIC:11964; reactive part FMNH2 (CHEBI:57618)
- O2 [dioxygen]: CHEBI:15379; formula O2, charge 0; SMILES O=O
Right side:
- 2-oxo-N-[(5Z,8Z,11Z,14Z)-eicosatetraenoyl]-serotonin [N-arachidonoyl-2-oxoserotonin]: CHEBI:132256; formula C30H42N2O3, charge 0; SMILES CCCCC/C=C\C/C=C\C/C=C\C/C=C\CCCC(=O)NCCC1C(=O)Nc2ccc(O)cc21
- oxidized [NADPH--hemoprotein reductase]: GENERIC:11965; reactive part FMN (CHEBI:58210)
- H2O [water]: CHEBI:15377; formula H2O, charge 0; SMILES O
- H(+) [hydron]: CHEBI:15378; formula H, charge 1; SMILES [H+]
Reaction SMILES (left to right): CCCCC/C=C\C/C=C\C/C=C\C/C=C\CCCC(=O)NCCC1=CNC2=C1C=C(O)C=C2.CC1=C(C)C=C2C(=C1)NC1=C(NC(=O)NC1=O)N2C[C@H](O)[C@H](O)[C@H](O)COP(=O)([O-])[O-].O=O>>CCCCC/C=C\C/C=C\C/C=C\C/C=C\CCCC(=O)NCCC1C(=O)NC2=C1C=C(O)C=C2.CC1=C(C)C=C2C(=C1)/N=C1/C(=O)[N-]C(=O)N=C1N2C[C@H](O)[C@H](O)[C@H](O)COP(=O)([O-])[O-].[H]O[H].[H+]
Status: approved, chemically balanced.

Enzymes curated in Swiss-Prot (4 proteins, 4 organisms):
- Homo sapiens (Human): CYP2U1, Cytochrome P450 2U1 (Q7Z449; physiological direction left-to-right; experimental; PMID:24563460)
- Bos taurus (Bovine): CYP2U1, Cytochrome P450 2U1 (Q0IIF9; physiological direction left-to-right; by similarity)
- Mus musculus (Mouse): Cyp2u1, Cytochrome P450 2U1 (Q9CX98; physiological direction left-to-right; by similarity)
- Rattus norvegicus (Rat): Cyp2u1, Cytochrome P450 2U1 (Q4V8D1; physiological direction left-to-right; by similarity)

Literature: PMID:24563460
